OptFlux repository model iSR432: Purine and Pyrimidine Biosynthesis
Organism: an organism that the file does not name
5 reactions.

reaction | equation | compartment | EC | gene rule | PMID
GTPDPK: GTPdiphosphokinase | ATP C10H12N5O13P3 + GTP C10H12N5O14P3 => AMP C10H12N5O7P + Guanosine 3'-diphosphate 5'-triphosphate + H+ | cytosol | 2.7.6.5 | - | -
URIK3: uridinekinase(ITP:Uridine) | ITP C10H11N4O14P3 + Uridine => H+ + IDP C10H11N4O11P2 + UMP C9H11N2O9P | cytosol | 2.7.1.48 | - | -
PYNP1r: pyrimidine-nucleosidephosphorylase(cytosine) | Cytosine + Alpha-D-Ribose 1-phosphate <=> Cytidine + Phosphate | cytosol | 2.4.2.2 | - | -
URIK2: uridinekinase(GTP:Uridine) | GTP C10H12N5O14P3 + Uridine => GDP C10H12N5O11P2 + H+ + UMP C9H11N2O9P | cytosol | 2.7.1.48 | - | -
YUMPS: yUMPsynthetase | Alpha-D-Ribose 5-phosphate + Uracil <=> H2O + Pseudouridine 5 phosphate C9H11N2O9P | cytosol | 4.2.1.70 | - | -